Equation: 4-(gamma-L-glutamylamino)butanal + NADP(+) + H2O = 4-(gamma-L-glutamylamino)butanoate + NADPH + 2 H(+)
Left side:
- 4-(gamma-L-glutamylamino)butanal [γ-glutamyl-γ-aminobutyraldehyde zwitterion]: CHEBI:61508; formula C9H16N2O4, charge 0; SMILES [NH3+][C@@H](CCC(=O)NCCCC=O)C(=O)[O-]
- NADP(+) [NADP(3−)]: CHEBI:58349; formula C21H25N7O17P3, charge -3; SMILES NC(=O)c1ccc[n+]([C@@H]2O[C@H](COP(=O)([O-])OP(=O)([O-])OC[C@H]3O[C@@H](n4cnc5c(N)ncnc54)[C@H](OP(=O)([O-])[O-])[C@@H]3O)[C@@H](O)[C@H]2O)c1
- H2O [water]: CHEBI:15377; formula H2O, charge 0; SMILES O
Right side:
- 4-(gamma-L-glutamylamino)butanoate [4-(L-γ-glutamylamino)butanoate]: CHEBI:58800; formula C9H15N2O5, charge -1; SMILES [NH3+][C@@H](CCC(=O)NCCCC(=O)[O-])C(=O)[O-]
- NADPH [NADPH(4−)]: CHEBI:57783; formula C21H26N7O17P3, charge -4; SMILES NC(=O)C1=CN([C@@H]2O[C@H](COP(=O)([O-])OP(=O)([O-])OC[C@H]3O[C@@H](n4cnc5c(N)ncnc54)[C@H](OP(=O)([O-])[O-])[C@@H]3O)[C@@H](O)[C@H]2O)C=CC1
- 2 x H(+) [hydron]: CHEBI:15378; formula H, charge 1; SMILES [H+]
Reaction SMILES (left to right): [H]C(=O)CCCNC(=O)CC[C@H]([NH3+])C(=O)[O-].NC(=O)C1=CC=C[N+]([C@@H]2O[C@H](COP(=O)([O-])OP(=O)([O-])OC[C@H]3O[C@@H](N4C=NC5=C4N=CN=C5N)[C@H](OP(=O)([O-])[O-])[C@@H]3O)[C@@H](O)[C@H]2O)=C1.[H]O[H]>>[NH3+][C@@H](CCC(=O)NCCCC(=O)[O-])C(=O)[O-].NC(=O)C1=CN([C@@H]2O[C@H](COP(=O)([O-])OP(=O)([O-])OC[C@H]3O[C@@H](N4C=NC5=C4N=CN=C5N)[C@H](OP(=O)([O-])[O-])[C@@H]3O)[C@@H](O)[C@H]2O)C=CC1.[H+].[H+]
Status: approved, chemically balanced.
Specific form of: an aldehyde + NADP(+) + H2O = a carboxylate + NADPH + 2 H(+) (RHEA:11888)

Enzymes curated in Swiss-Prot (1 proteins, 1 organisms):
- Escherichia coli (strain K12): puuC (P23883; physiological direction left-to-right; experimental; PMID:15590624)

Literature: PMID:18668238, PMID:22636776

Enzyme classification: EC 1.2.1.99, 4-(gamma-glutamylamino)butanal dehydrogenase
Gene Ontology function: GO:0033721 aldehyde dehydrogenase (NADP+) activity
Cross-references: EcoCyc RXN0-3922; MetaCyc RXN0-3922; KEGG R07418
Rhea entry RHEA:28410.
